Reaction: UDP (MNXM1102128) + Galactosylgloboside (MNXM736131) = UDP-alpha-D-galactose (MNXM1104754) + Globoside (MNXM736488)
Not balanced or not checked.
Compounds:
- UDP (MNXM1102128; chebi:58223), C9H11N2O12P2, charge -3, SMILES O=C1C=CN([C@@H]2O[C@H](COP(=O)([O-])OP(=O)([O-])[O-])[C@@H](O)[C@H]2O)C(=O)N1
- Galactosylgloboside (MNXM736131; biggM:galgbside_cho)
- UDP-alpha-D-galactose (MNXM1104754; chebi:66914), C15H22N2O17P2, charge -2, SMILES O=C1C=CN([C@@H]2O[C@H](COP(=O)([O-])OP(=O)([O-])O[C@H]3O[C@H](CO)[C@H](O)[C@H](O)[C@H]3O)[C@@H](O)[C@H]2O)C(=O)N1
- Globoside (MNXM736488; biggM:gbside_cho)

The same reaction in each source database:
- BiGG: H+ + UDP C9H11N2O12P2 + Galactosylgloboside = UDPgalactose + Globoside

Names: Beta-1,3-galactosyltransferase 5

Source identifiers: BiGG B3GALT5g_cho
MetaNetX MNXR153067
